L-allo-threonine aldolase
EC 4.1.2.49
Class: Lyases > Carbon-carbon lyases > Aldehyde-lyases
Systematic name: L-allo-threonine acetaldehyde-lyase (glycine-forming)

## Reaction
L-allo-threonine = glycine + acetaldehyde

## Reactions in KEGG
L-Allothreonine <=> Glycine + Acetaldehyde (R06171)

## Substrates
L-allo-threonine

## Products
glycine; acetaldehyde

## Pathways
Glycine, serine and threonine metabolism (map00260)
Metabolic pathways (map01100)

## Comment
Requires pyridoxal phosphate. This enzyme, characterized from the bacterium Aeromonas jandaei, is specific for L-allo-threonine and can not act on either L-threonine or L-serine. Different from EC 4.1.2.5, L-threonine aldolase, and EC 4.1.2.48, low-specificity L-threonine aldolase. A previously listed enzyme with this name, EC 4.1.2.6, was deleted in 1971 after it was found to be identical to EC 2.1.2.1, glycine hydroxymethyltransferase.

## Orthologs
L-allo-threonine aldolase (ltaA, K20801)

## History
EC 4.1.2.49 created 2011

## References
Kataoka M et al. Purification and characterization of L-allo-threonine aldolase from Aeromonas jandaei DK-39. FEMS Microbiol Lett 151:245-8 (1997) PMID:9228760
